A KEGG ortholog group

Pathways:
Hedgehog signaling pathway (map04340)

Diseases:
Ellis-van Creveld syndrome (H00503)
Acrofacial dysostosis (H01376)
Weyers acrofacial dysostosis (H02158)

Functional classification:
KEGG Orthology (KO) > Brite Hierarchies > Protein families: signaling and cellular processes > Cilium and associated proteins
Cilium and associated proteins > Primary cilia and associated proteins > EVC complex

Name of this ortholog: ellis van creveld syndrome protein 2
KEGG ortholog K19608
Symbol: EVC2

Genes in model organisms:
Homo sapiens (human): EVC2
Mus musculus (house mouse): Evc2
Rattus norvegicus (rat): Evc2

References:
Ginns EI et al. Disruption of sonic hedgehog signaling in Ellis-van Creveld dwarfism confers protection against bipolar affective disorder. Mol Psychiatry 20:1212-8 (2015) doi:10.1038/mp.2014.118
Pusapati GV et al. EFCAB7 and IQCE regulate hedgehog signaling by tethering the EVC-EVC2 complex to the base of primary cilia. Dev Cell 28:483-96 (2014) doi:10.1016/j.devcel.2014.01.021
